Curated lipid reactions of one Homo sapiens enzyme (SwissLipids):

1. O2 + (5Z,8Z,11Z,14Z)-eicosatetraenoate => 15(S)-HPETE (RHEA:16870)
2. N-(5Z,8Z,11Z,14Z)-eicosatetraenoyl-taurine + O2 => N-(15S)-hydroperoxy-(5Z,8Z,11Z,13E)-eicosatetraenoyl-taurine (RHEA:50157)
3. O2 + N-arachidonoylglycinate => N-(15-S)-hydroperoxy-(5Z,8Z,11Z,13E)-eicosatetraenoyl-glycine (RHEA:50189)
4. O2 + N-(5Z,8Z,11Z,14Z)-eicosatetraenoyl-gamma-aminobutanoate => N-(15S)-hydroperoxy-(5Z,8Z,11Z,13E)-eicosatetraenoyl-gamma-aminobutanoate (RHEA:50181)
5. O2 + N-(5Z,8Z,11Z,14Z)-eicosatetraenoyl-alanine => N-(15S)-hydroperoxy-(5Z,8Z,11Z,13E)-eicosatetraenoyl-alanine (RHEA:50185)
6. 1 (8S)-hydroperoxy-(5Z,9E,11Z,14Z)-eicosatetraenoate + 1 O2 => 1 (8S,15S)-dihydroperoxy-(5Z,9E,11Z,13E)-eicosatetraenoate (RHEA:50933)
7. 1 O2 + 1 2-(5Z,8Z,11Z,14Z)-eicosatetraenoylglycerol => 1 2-[15(S)-hydroperoxy-(5Z,8Z,11Z,13E)-eicosatetraenoyl]-glycerol (RHEA:53333)
8. 1 (5S)-hydroperoxy-(6E,8Z,11Z,14Z)-eicosatetraenoate + 1 O2 => 1 (5S,15S)-dihydroperoxy-(6E,8Z,11Z,13E)-eicosatetraenoate (RHEA:53653)
9. 1 O2 + 1 (5S,6R)-dihydroxy-(7E,9E,11Z,14Z)-eicosatetraenoate => 1 (5S,6R)-dihydroxy-(15S)-hydroperoxy-(7E,9E,11Z,13E)-eicosatetraenoate (RHEA:53657)
10. 1 O2 + 1 (5S)-hydroxy-(6E,8Z,11Z,14Z)-eicosatetraenoate => 1 (5S)-hydroxy-(15S)-hydroperoxy-(6E,8Z,11Z,13E)-eicosatetraenoate (RHEA:53661)
11. 7S-hydroperoxy-(4Z,8E,10Z,13Z,16Z,19Z)-docosahexaenoate + O2 => 7S,17S-dihydroperoxy-(4Z,8E,10Z,13Z,15E,19Z)-docosahexaenoate (RHEA:64729)

This is ALOX15B (Polyunsaturated fatty acid lipoxygenase ALOX15B, O15296), Homo sapiens.